Antipyrine Action Pathway
Source: PathBank, through Pathway Commons. Organism: Homo sapiens.
Pathway Commons derived these pairs by rule from the database's reactions. Any PMIDs belong to those reactions, and may not test the pair.

Network:
ALOX15 catalyses a step that precedes the step catalysed by GPX1 [PMID 1662607, 2217179, 2318885, 2377602, 2501828, 6816802 and 6 more].
ALOX5 catalyses a step that precedes the step catalysed by GPX1 [PMID 3006030, 3118366, 3164719, 6816802, 8428933, 10549853 and 3 more]; LTA4H [PMID 1897988, 2995393, 3006030, 3118366, 3164719, 6322165 and 13 more].
PLA2G4B catalyses a step that precedes the step catalysed by ALOX12, ALOX15, ALOX15B, ALOX5.
PTGDS catalyses a step that precedes the step catalysed by AKR1C3 [PMID 8093029].
PTGS1 catalyses a step that precedes the step catalysed by PTGES [PMID 1907252, 10922363, 11847219, 14511332]; PTGIS [PMID 1380156, 1907252, 2120373, 2491846, 4514999, 7947975 and 4 more]; PTGS2 [PMID 1380156, 4514999, 4521806, 4776443, 7947975, 9139685 and 9 more]; TBXAS1 [PMID 945611, 1380156, 1907252, 4514999, 7925341, 7947975 and 4 more].
PTGS2 catalyses a step that precedes the step catalysed by PTGES [PMID 1907252, 10922363, 11847219, 14511332, 16373578]; PTGIS [PMID 1380156, 1907252, 2120373, 2491846, 4514999, 7947975 and 5 more]; PTGS1 [PMID 1380156, 4514999, 4521806, 4776443, 7947975, 9139685]; TBXAS1 [PMID 945611, 1380156, 4514999, 7925341, 7947975, 9139685 and 4 more].
5-HPETE is consumed under control of ALOX5, GPX1.
Each of Lecithin, PC(14:0/20:4(5Z,8Z,11Z,14Z)), 1-myristoyl-sn-glycero-3-phosphocholine is consumed under control of PLA2G4B.
11,12-EET is consumed under control of EPHX2.
dioxygen is consumed under control of CYP2U1, CYP4A11, CYP4F8.
prostaglandin E2 is consumed under control of CBR1 [PMID 7005231, 18493841].
prostaglandin H2 is consumed under control of PRXL2B [PMID 18006499, 20950588]; PTGDS [PMID 20667974]; PTGES [PMID 10922363, 12835322, 18682561]; PTGIS [PMID 15115769, 17641676]; TBXAS1 [PMID 7925341, 11297515, 11465543, 18264100].
prostaglandin D2 is consumed under control of AKR1C3 [PMID 3862115, 15047184, 19010312, 19997560, 20036328].
15(S)-HPETE is consumed under control of CYP2C8; GPX1 [PMID 2501828].
leukotriene B4 is consumed under control of CYP4F2 [PMID 9539102, 9799565].
leukotriene A4 is consumed under control of LTA4H [PMID 2995393, 6490615]; LTC4S [PMID 7937884, 8052639].
arachidonic acid is consumed under control of ALOX12B [PMID 30258081]; ALOX12 [PMID 17027136]; ALOX15B, CYP2E1, CYP2J2, CYP2U1, CYP4F8, PLA2G4B; ALOX15 [PMID 8305483, 23872364]; ALOX5 [PMID 18295198, 18951527, 30258081]; CYP2B6, CYP2C8 [PMID 12675279]; CYP4A11, CYP4F3 [PMID 30259074]; PTGS1 [PMID 9266823, 10718109, 12538810, 12545150, 16141368, 20933508]; PTGS2 [PMID 8621535, 9266823, 10718109, 12538810, 18297109, 21857970 and 1 more].
glutathione is consumed under control of GPX1 [PMID 10833429, 10919671, 12398934, 12829378, 23152058, 25047527]; LTC4S.
leukotriene C4 is consumed under control of GGT1 [PMID 6122208, 21447318].
prostaglandin G2 is consumed under control of PTGS1, PTGS2 [PMID 1380156, 4514999, 7947975, 9139685].
Each of 11H-14,15-EETA, 15H-11,12-EETA is consumed under control of CYP2C8.
Each of 14,15-EET, 5,6-EET, 8,9-EET is consumed under control of EPHX2 [PMID 12468260, 15096040].
5-HPETE is used to produce 5(S)-HETE, glutathione disulfide, leukotriene A4.
Each of Lecithin, PC(14:0/20:4(5Z,8Z,11Z,14Z)) is used to produce 1-myristoyl-sn-glycero-3-phosphocholine, arachidonic acid.
11,12-EET is used to produce (5Z,8Z,14Z)-11,12-dihydroxyicosatrienoic acid.
dioxygen is used to produce 20-HETE, water.
prostaglandin E2 is used to produce prostaglandin F2alpha [PMID 7005231, 18493841]; prostaglandin A2 [PMID 2717650, 5903721].
prostaglandin I2 is used to produce 6-oxoprostaglandin F1alpha [PMID 15115769].
prostaglandin H2 is used to produce prostaglandin E2 [PMID 10922363, 12835322, 18682561]; prostaglandin I2 [PMID 15115769, 17641676]; prostaglandin F2alpha [PMID 10622721, 14979715, 16475787, 18006499, 20950588]; prostaglandin D2 [PMID 11672424, 12627223, 20667974]; thromboxane A2 [PMID 7925341, 11465543].
prostaglandin D2 is used to produce prostaglandin J2 [PMID 11907120]; 11-epi-prostaglandin F2alpha [PMID 3862115, 15047184].
12(S)-HPETE is used to produce 12(S)-HETE [PMID 6816802, 8428933, 11115402]; 12-oxo-ETE.
thromboxane A2 is used to produce thromboxane B2 [PMID 1059088, 11297515].
15(S)-HPETE is used to produce 15(S)-HETE [PMID 2501828]; 11H-14,15-EETA, 15H-11,12-EETA, 5,6-Ep-15S-HETE, glutathione disulfide.
20-hydroxy-leukotriene B4 is used to produce 20-hydroxy-20-oxoleukotriene B4.
leukotriene B4 is used to produce 20-hydroxy-leukotriene B4 [PMID 9539102, 9799565]; 12-dehydro-leukotriene B4 [PMID 8394361, 8576264, 9461497].
leukotriene A4 is used to produce leukotriene B4 [PMID 2995393, 6490615]; leukotriene C4 [PMID 7937884, 8052639].
arachidonic acid is used to produce 11,12-EET, 12(R)-HPETE, 12(S)-HPETE, 14,15-EET, 15(S)-HPETE, 16(R)-HETE, 19(S)-HETE, 20-HETE, 5,6-EET, 5-HPETE, 8(S)-HPETE, 8,9-EET, 8beta-prostane, Lecithin, PC(14:0/20:4(5Z,8Z,11Z,14Z)), prostaglandin G2, water.
glutathione is used to produce 15(S)-HETE, 5(S)-HETE, glutathione disulfide, leukotriene C4.
leukotriene C4 is used to produce L-glutamic acid; leukotriene D4 [PMID 6122208, 21447318].
prostaglandin J2 is used to produce 13,14-dihydro-Delta(12)-prostaglandin J2 [PMID 11907120].
prostaglandin C2 is used to produce prostaglandin B2 [PMID 234423, 11301410].
prostaglandin G2 is used to produce prostaglandin H2 [PMID 1380156, 4514999, 7947975, 9139685].
prostaglandin A2 is used to produce prostaglandin C2 [PMID 234423, 11301410].
13,14-dihydro-Delta(12)-prostaglandin J2 is used to produce 15-deoxy-Delta(12,14)-prostaglandin J2 [PMID 11907120].
6-oxoprostaglandin F1alpha is used to produce 6-oxoprostaglandin E1.
5(S)-HETE is used to produce 5-oxo-ETE [PMID 1326548].
thromboxane B2 is used to produce 11-dehydro-thromboxane B2 [PMID 3461463, 3823488, 8200461].
8beta-prostane is used to produce 2,3-dinor-8-epi-prostaglandin F1alpha, 2,3-dinor-8-epi-prostaglandin F2alpha.
11H-14,15-EETA is used to produce 11,14,15-trihydroxy-(5Z,8Z,12E)-icosatrienoic acid.
12(R)-HPETE is used to produce 12(R)-HETE [PMID 6816802, 8428933, 11115402].
14,15-EET is used to produce (5Z,8Z,11Z)-14,15-dihydroxyicosatrienoic acid [PMID 12468260, 15096040].
15H-11,12-EETA is used to produce 11,12,15-THETA.
5,6-EET is used to produce 5,6-DHET [PMID 12468260, 15096040].
8(S)-HPETE is used to produce 8(S)-HETE.
8,9-EET is used to produce (5Z,11Z,14Z)-8,9-dihydroxyicosatrienoic acid [PMID 12468260, 15096040].
5,6-Ep-15S-HETE is used to produce leukotriene A4.
1-myristoyl-sn-glycero-3-phosphocholine is used to produce Lecithin, PC(14:0/20:4(5Z,8Z,11Z,14Z)).
AKR1C3 controls production of 11-epi-prostaglandin F2alpha [PMID 3862115, 15047184].
ALOX12 controls production of 12(S)-HPETE [PMID 2217179, 2318885, 2377602, 8334154].
ALOX12B controls production of 12(R)-HPETE [PMID 9618483].
ALOX15 controls production of 15(S)-HPETE [PMID 1662607, 8334154, 11839751, 17662651, 18570379].
ALOX15B controls production of 8(S)-HPETE.
ALOX5 controls production of 5-HPETE; leukotriene A4 [PMID 3006030, 3118366, 3164719].
CBR1 controls production of prostaglandin F2alpha [PMID 7005231, 18493841].
CYP2B6 controls production of 11,12-EET [PMID 8651708]; 14,15-EET, 5,6-EET, 8,9-EET [PMID 8631948, 8651708, 8913342, 11451964].
CYP2C8 controls production of 11,12,15-THETA, 11,14,15-trihydroxy-(5Z,8Z,12E)-icosatrienoic acid, 11H-14,15-EETA, 15H-11,12-EETA, 16(R)-HETE.
Each of CYP2E1, CYP2J2 controls production of 19(S)-HETE.
CYP2U1 controls production of 19(S)-HETE, water; 20-HETE [PMID 9618440, 12432928, 14660610, 15258110, 15611369].
CYP4A11 controls production of water; 20-HETE [PMID 9618440, 12432928, 14660610, 15258110, 15611369, 30259074].
CYP4F2 controls production of 20-hydroxy-leukotriene B4 [PMID 9539102, 9799565].
CYP4F3 controls production of 20-HETE [PMID 30259074].
CYP4F8 controls production of 20-HETE, water.
EPHX2 controls production of (5Z,11Z,14Z)-8,9-dihydroxyicosatrienoic acid, (5Z,8Z,11Z)-14,15-dihydroxyicosatrienoic acid, (5Z,8Z,14Z)-11,12-dihydroxyicosatrienoic acid, 5,6-DHET [PMID 12468260, 15096040].
GGT1 controls production of L-glutamic acid; leukotriene D4 [PMID 6122208, 21447318].
GPX1 controls production of 15(S)-HETE [PMID 2501828]; glutathione disulfide; 5(S)-HETE [PMID 6816802, 8428933, 10549853, 11115402].
LTA4H controls production of leukotriene B4 [PMID 2827578, 2995393, 6490615, 17371808, 20840853].
LTC4S controls production of leukotriene C4 [PMID 7937884, 8052639, 10666225].
PLA2G4B controls production of 1-myristoyl-sn-glycero-3-phosphocholine, Lecithin, PC(14:0/20:4(5Z,8Z,11Z,14Z)), arachidonic acid.
PRXL2B controls production of prostaglandin F2alpha [PMID 18006499, 20950588].
PTGDS controls production of prostaglandin D2 [PMID 20667974].
PTGES controls production of prostaglandin E2 [PMID 10922363, 12835322, 17369862, 18682561, 19428335, 20042640].
PTGIS controls production of prostaglandin I2 [PMID 15115769, 17641676].
Each of PTGS1, PTGS2 controls production of prostaglandin H2 [PMID 1380156, 4514999, 7947975, 9139685]; prostaglandin G2 [PMID 4521806, 4776443].
TBXAS1 controls production of thromboxane A2 [PMID 7925341, 11465543].
Each of 5-HPETE, 15(S)-HPETE, leukotriene A4 reacts with glutathione.
dioxygen reacts with arachidonic acid.
arachidonic acid reacts with 1-myristoyl-sn-glycero-3-phosphocholine.

Genes (29): AKR1C3, ALOX12, ALOX12B, ALOX15, ALOX15B, ALOX5, CBR1, CYP2B6, CYP2C8, CYP2E1, CYP2J2, CYP2U1, CYP4A11, CYP4F2, CYP4F3, CYP4F8, EPHX2, GGT1, GPX1, LTA4H, LTC4S, PLA2G4B, PRXL2B, PTGDS, PTGES, PTGIS, PTGS1, PTGS2, TBXAS1
Small molecules (65): (5Z,11Z,14Z)-8,9-dihydroxyicosatrienoic acid; (5Z,8Z,11Z)-14,15-dihydroxyicosatrienoic acid; (5Z,8Z,14Z)-11,12-dihydroxyicosatrienoic acid; 1-myristoyl-sn-glycero-3-phosphocholine; 11,12,15-THETA; 11,12-EET; 11,14,15-trihydroxy-(5Z,8Z,12E)-icosatrienoic acid; 11-dehydro-thromboxane B2; 11-epi-prostaglandin F2alpha; 11H-14,15-EETA; 12(R)-HETE; 12(R)-HPETE; 12(S)-HETE; 12(S)-HPETE; 12-dehydro-leukotriene B4; 12-oxo-ETE; 13,14-dihydro-Delta(12)-prostaglandin J2; 14,15-EET; 15(S)-HETE; 15(S)-HPETE; 15-deoxy-Delta(12,14)-prostaglandin J2; 15H-11,12-EETA; 16(R)-HETE; 19(S)-HETE; 2,3-dinor-8-epi-prostaglandin F1alpha; 2,3-dinor-8-epi-prostaglandin F2alpha; 20-HETE; 20-hydroxy-20-oxoleukotriene B4; 20-hydroxy-leukotriene B4; 5(S)-HETE; 5,6-DHET; 5,6-EET; 5,6-Ep-15S-HETE; 5-HPETE; 5-oxo-ETE; 6-oxoprostaglandin E1; 6-oxoprostaglandin F1alpha; 8(S)-HETE; 8(S)-HPETE; 8,9-EET; 8beta-prostane; L-glutamic acid; Lecithin; PC(14:0/20:4(5Z,8Z,11Z,14Z)); arachidonic acid; dioxygen; glutathione; glutathione disulfide; leukotriene A4; leukotriene B4; leukotriene C4; leukotriene D4; prostaglandin A2; prostaglandin B2; prostaglandin C2; prostaglandin D2; prostaglandin E2; prostaglandin F2alpha; prostaglandin G2; prostaglandin H2; prostaglandin I2; prostaglandin J2; thromboxane A2; thromboxane B2; water